One subsystem of OptFlux repository model iRsp1095, a genome-scale metabolic model of an organism that the file does not name: 12 reactions.

- (R)-Pantoate + NADP <-> 2-Dehydropantoate + H + NADPH in the cytosol. 2-dehydropantoate 2-reductase, no gene assigned.
- Formaldehyde + 3-Methyl-2-oxobutanoicacid -> 2-Dehydropantoate in the cytosol. 3-methyl-2-oxobutanoate hydroxymethyltransferase, no gene assigned.
- N-((R)-Pantothenoyl)-L-cysteine + ATP -> (R)-4'-Phosphopantothenoyl-L-cysteine + 2 H + ADP in the cytosol. pantothenate kinase, no gene assigned.
- (R)-4'-Phosphopantothenoyl-L-cysteine + H -> Pantetheine4'-phosphate + CO2 in the cytosol. bifunctional phosphopantothenoylcysteine decarboxylase/phosphopantothenate synthase, no gene assigned.
- ATP + Pantetheine <-> H + Pantetheine4'-phosphate + ADP in the cytosol. pantothenate kinase, no gene assigned.
- H + ATP + Pantetheine4'-phosphate <-> Diphosphate + Dephospho-CoA in the cytosol. phosphopantetheine adenylyltransferase, no gene assigned.
- Dephospho-CoA + ATP -> H + CoA + ADP in the cytosol. dephospho-CoA kinase, no gene assigned.
- L-Cysteine + ATP + D-4'-Phosphopantothenate <-> (R)-4'-Phosphopantothenoyl-L-cysteine + Diphosphate + H + AMP in the cytosol. bifunctional phosphopantothenoylcysteine decarboxylase/phosphopantothenate synthase, no gene assigned.
- (R)-Pantoate + ATP + beta-Alanine <-> Diphosphate + Pantothenate + H + AMP in the cytosol. pantoate--beta-alanine ligase, no gene assigned.
- Pantothenate + ATP <-> H + D-4'-Phosphopantothenate + ADP in the cytosol. pantothenate kinase, no gene assigned.
- Apo-[acyl-carrier-protein] + CoA <-> Acyl-carrierprotein + H + Adenosine3',5'-bisphosphate in the cytosol. 4-phosphopantetheinyl transferase, no gene assigned.
- N-((R)-Pantothenoyl)-L-cysteine -> Pantetheine + CO2 in the cytosol. RXN0534, no gene assigned.

Subsystem: Pantothenate and CoA biosynthesis